Organism: Bacillus subtilis 168
Source: DBTBS 4.1

Genes; Synonyms; Direction; Genome position; function, COG ID and conserved groups, where given
spsA; ipa-63d; -; 3892351..3893121; COG0463M
spsB; ipa-64d; -; 3890922..3892346; COG1887M; spsB-STA
spsC; ipa-65d; -; 3889732..3890901; COG0399M
spsD; ipa-66d; -; 3888862..3889731; COG0456R
spsE; ipa-67d; -; 3887741..3888862; COG2089M
spsF; ipa-68d; -; 3887026..3887748; COG1861M
spsG; spsH; -; 3886004..3887023; COG3980M
spsI; ipa-71d; -; 3885239..3885979; COG1209M
spsJ; ipa-72d; -; 3884292..3885239; COG1088M; rfbB-BAC
spsK; ipa-73d; -; 3883427..3884278; COG1091M
spsL; ipa-73d; -; 3882979..3883434; COG1898M
Operon evidence: Genome analysis
Reference: Glaser P, et al. (1993), Presecan E, et al. (1997)
Comments:
Binding factor
Regulation; Location; Absolute position; Binding seq.(cis-element); Experimental evidence
SigK; Promoter; -39:+5; 3893155..3893198; CCTAGCGCAACTTGAGCATAAGCAACATAAGATAACGATAGTTT
Eichenberger P, et al. (2004): Race-PCR
Terminator sequence; Absolute position; Position from stop codon; Free energy [kcal/mol]
Downstream of
AACGTGATCAATCGAAGAGCAGAGGCATCTTCGACTTTTTTTGCCCTTTT >>>>>>>>> <<<<<<<<<<
spsL

Regulated operon: sps
